mevalonate pathway I (MetaCyc pathway)

8 reactions in ModelSEED biochemistry, ordered through shared intermediates.

1. 2 NADP + CoA + Mevalonic acid <=> 2 NADPH + 2 H+ + HMG-CoA
  (R)-Mevalonate:NADP+ oxidoreductase (CoA acylating), rxn01501; EC 1.1.1.34; dG'0 3.8 +/- 0.6 kcal/mol (eQuilibrator)
2. ATP + Mevalonic acid <=> ADP + H+ + 5-phosphomevalonate
  ATP:(R)-mevalonate 5-phosphotransferase, rxn01607; EC 2.7.1.36; dG'0 -2.5 +/- 0.5 kcal/mol (eQuilibrator)
3. ATP + H+ + 5-phosphomevalonate <=> ADP + 5-diphosphomevalonate
  ATP:(R)-5-phosphomevalonate phosphotransferase, rxn02322; EC 2.7.4.2; dG'0 -0.2 +/- 0.2 kcal/mol (openTECR)
4. ATP + 5-diphosphomevalonate => ADP + Phosphate + CO2 + H+ + Isopentenyldiphosphate
  ATP:(R)-5-diphosphomevalonate carboxy-lyase (adding ATP; isopentenyl-diphosphate-forming), rxn00829; EC 4.1.1.33
5. Isopentenyldiphosphate <=> DMAPP
  Isopentenyl-diphosphate delta3-delta2-isomerase, rxn00830; EC 5.3.3.2; dG'0 -1.2 +/- 0.0 kcal/mol (openTECR)
6. CoA => 2 Acetyl-CoA
  unnamed reaction, rxn43338
7. 2 Acetyl-CoA <=> CoA + Acetoacetyl-CoA
  Acetyl-CoA:acetyl-CoA C-acetyltransferase, rxn00178; EC 2.3.1.9; dG'0 5.7 +/- 0.6 kcal/mol (openTECR)
8. H2O + Acetyl-CoA + Acetoacetyl-CoA => CoA + H+ + HMG-CoA
  acetyl-CoA:acetoacetyl-CoA C-acetyltransferase (thioester-hydrolysing, carboxymethyl-forming), rxn01454; EC 2.3.3.10, 4.1.3.5; dG'0 -6.2 +/- 0.6 kcal/mol (eQuilibrator)

Classes: Mevalonate Pathways; Geranylgeranyl Diphosphate Biosynthesis; Isopentenyl Diphosphate Biosynthesis; Hemiterpene Biosynthesis; Polyprenyl Biosynthesis; Ergosterol Biosynthesis; Diterpenoid Biosynthesis; Sterol Biosynthesis; Cofactor, Prosthetic Group, Electron Carrier, and Vitamin Biosynthesis; Terpenoid Biosynthesis; Fatty Acid and Lipid Biosynthesis; Secondary Metabolite Biosynthesis

Contained in: isoprene biosynthesis II (engineered); superpathway of geranylgeranyldiphosphate biosynthesis I (via mevalonate); superpathway of ergosterol biosynthesis I; Methanobacterium thermoautotrophicum biosynthetic metabolism; superpathway of cholesterol biosynthesis